Text mining of the figure suggests these Homo sapiens genes: RHOA, RHO, CDC42

Caption: Schematic showing actin cytoskeleton signaling pathways in adult hippocampal spines (see []) and the proposed mechanisms by which the glucocorticoid receptor (GR) affects actin assembly and stabilization. The GR is represented as being both membrane bound (mb) and in the cytoplasm (c) (see []). Shown are the major Rho GTPase signaling pathways involved in regulating spine F-actin assembly and stabilization. Activation of Rho A leads to the phosphorylation of cofilin which blocks its constitutive F-actin severing activities thus promoting filament assembly (i.e., polymerization). Newly polymerized actin undergoes “treadmilling”, a process whereby actin monomers are continuously removed from one end and added to the other end of the filaments, prior to stabilization by processes that involve activation of Cdc42/Rac and Ras/Raf pathways. The present results demonstrate that in spines DEX-induced GR activation reduces levels of phosphorylated cofilin, which is down-stream of the Rho GTPase Rho A and it’s effector ROCK; the exact mechanism by which this negative (−) action occurs is not known, but could arise through inhibition of RhoA or its downstream effectors, or activation of phosphatases (not shown). By comparison, the estrogen receptor (ER) markedly facilitates (+) activation of RhoA and increases phosphorylated cofilin levels and actin polymerization in adult hippocampal spines []. Recent work showing that dephosphorylation of cofilin reduces GR activation [] also is illustrated (grey pathway), although this negative feedback mechanism has not been confirmed in spines. GR activation also increases spine levels of phosphorylated ERK1/2, possibly via the activation of Rho GTPases Ras/Raf, which can affect both actin stabilization via cortactin and actin rearrangement via myosin light chain kinase (MLCK) and its effects on myosin. Activation of GR does not increase pPAK suggesting that the receptor does not influence the Cdc42/Rac>PAK pathway.
Paper: Glucocorticoid Receptors are Localized to Dendritic Spines and Influence Local Actin Signaling. Matiar Jafari, et al. Mol Neurobiol. ;46(2):304-315. PMC3973133, Fig. 6
Pathway figure: Schematic showing actin cytoskeleton signaling pathways in adult hippocampal spines (see []) and the proposed mechanisms by which the glucocorticoid receptor (GR) affects actin assembly and stabilization
